Caption: Transcription elongation controlled by P-TEFb, NELF, and DSIF through the MEK1-ERK signaling pathway. TRH stimulation activates the MEK1-ERK signaling pathway, resulting in up-regulation of nuclear CDK9 and cyclin T1/CDK9 complex (i.e., P-TEFb). This up-regulation may be caused by stabilization or translocation of CDK9. The up-regulated P-TEFb is subsequently recruited on IEGs (c-fos, junB, MKP-1, etc.), probably through transcription activators or chromatin-associated proteins. On IEGs, P-TEFb phosphorylates CTR of Spt5, NELF, and CTD Ser-2 of Pol II, favoring transcription elongation and maturation of mRNA by the Pol II complex associated with P-TEFb and DSIF.
Paper: Up-Regulation of P-TEFb by the MEK1-Extracellular Signal-Regulated Kinase Signaling Pathway Contributes to Stimulated Transcription Elongation of Immediate Early Genes in Neuroendocrine Cells  . Toshitsugu Fujita, et al. Mol Cell Biol. 2008 Mar;28(5):1630-1643. PMC2258797, F7
Pathway figure: Transcription elongation controlled by P-TEFb, NELF, and DSIF through the MEK1-ERK signaling pathway
